Organism: Thalassiosira pseudonana (Marine diatom) (Cyclotella nana)

Sub-pathway: L-methionine from S-methyl-5-thio-alpha-D-ribose 1-phosphate
Step 1 of 6: Methylthioribose-1-phosphate isomerase, gene THAPSDRAFT_35896, UniProt B8C6V3, EC 5.3.1.23
  5-(methylsulfanyl)-alpha-D-ribose 1-phosphate = 5-(methylsulfanyl)-D-ribulose 1-phosphate [RHEA:19989]
  Location: Cytoplasm. Nucleus
  Function: Catalyzes the interconversion of methylthioribose-1-phosphate (MTR-1-P) into methylthioribulose-1-phosphate (MTRu-1-P).
  Evidence for the pathway: by sequence model

Pathway: L-methionine biosynthesis via salvage pathway (amino-acid biosynthesis) in Thalassiosira pseudonana (Marine diatom) (Cyclotella nana).
